ARNO/ARF6 signaling pathways that could modulate actin reorganization in the axonal growth cone
ARNO and ARF6 Regulate Axonal Elongation and Branching through Downstream Activation of Phosphatidylinositol 4-Phosphate 5-Kinase α. Delia J. Hernández-Deviez, et al. Mol Biol Cell. 2004 Jan;15(1):111-120. PMC307532, F2

ARNO/ARF6 signaling pathways that could modulate actin reorganization in the axonal growth cone. ARNO stimulates GTP exchange on ARF6, thereby increasing the amount of active ARF6. In one pathway, activated ARF6 stimulates the lipid-modifying enzyme PI(4)P 5-Kinase, leading to local increases in plasma membrane PIP2 and changes in actin dynamics. Alternatively, activation of Rac1 by upstream Rac1 activators or indirectly by ARF6-GTP results in stimulation of actin polymerization. Both of these pathways could ultimately regulate axonal growth cone dynamics.

Text mining of the figure suggests these Homo sapiens genes: ACTC1, RAC1, CYTH2, ACTA2, ACTG2, ARF6, ACTB, ACTA1, ACTG1
